MNXR148752: Digalactosyl-diacylglycerol galactohydrolase

Reaction: D-galactose (MNXM1108176) + MGDG (MNXM741363) = a 1,2-diacyl-3-O-[alpha-D-galactosyl-(1->6)-beta-D-galactosyl]-sn-glycerol (MNXM1888) + H2O (WATER)
Mass and charge balanced.
Compounds:
- D-galactose (MNXM1108176; chebi:4139), C6H12O6, charge 0, SMILES OC[C@H]1OC(O)[C@H](O)[C@@H](O)[C@H]1O
- MGDG (MNXM741363; seedM:cpd12371), C11H16O10*2, charge 0, SMILES [*]C(=O)OC[C@H](CO[C@@H]1O[C@H](CO)[C@H](O)[C@H](O)[C@H]1O)OC([*])=O
- a 1,2-diacyl-3-O-[alpha-D-galactosyl-(1->6)-beta-D-galactosyl]-sn-glycerol (MNXM1888; chebi:28396), C17H26O15*2, charge 0, SMILES [*]C(=O)OC[C@H](CO[C@@H]1O[C@H](CO[C@H]2O[C@H](CO)[C@H](O)[C@H](O)[C@H]2O)[C@H](O)[C@H](O)[C@H]1O)OC([*])=O
- H2O (WATER; mnx:WATER), H2O, charge 0, SMILES [H]O[H]
EC numbers: 3.2.1.22 (alpha-galactosidase)

The same reaction in each source database:
- ModelSEED rxn11609 (Digalactosyl-diacylglycerol galactohydrolase; R04470): H2O + DGDG = Galactose + MGDG
